MNXR111370: R07785

Reaction: 2,6-dibromohydroquinone (MNXM5446) = 2-bromomaleylacetate (MNXM6695)
Not balanced or not checked.

The same reaction in each source database:
- KEGG R07785: 2,6-Dibromohydroquinone <=> 2-Bromomaleylacetate
- ModelSEED rxn07599 (R07785): 2,6-Dibromohydroquinone = 2-Bromomaleylacetate
